Organisms with evidence: Populus trichocarpa, Arabidopsis thaliana, Brassica napus, Nicotiana tabacum, Populus
Source: PlantCyc 17.0

Reactions in order:
1. salicylate + UDP-α-D-glucose => salicylate 2-O-β-D-glucoside + UDP + H+ (EC 2.4.1)
   enzyme: salicylate glucosyltransferase [Nicotiana tabacum], encoded by TOGT1; evidence: PMID 9824316. Note: Togt1 (tobacco glucosyltransferase 1) is a member of group D of the glycosyltransferase. Members of this group have been shown to act on a wide variety of substrates. Based on in vitro assays, the Togt1 protein can act upon a number of phenylpropanoids and it has a low level of activity against some benzoic compounds, such as salicylate. One of the highest levels of Togt1 activity is observed with scopoletin, a compound with antimicrobial properties. Scopoletin levels increase in tomato during a hypersensitive response (HR) reaction to TMV (tobacco mosaic virus), however, in planta its glycoside, scopolin accumulates. Given the potential role of this enzyme in defense and the hypersensitive response, it is not surprising the Togt1 is induced by a fungal elicitor, the defense hormone salicylic acid, and during TMV-stimulated HR. Moreover, over-expression of Togt1 in tobacco leads to increased scopolin-glucosyltransferase activity and an accelerated cell death in a hypersensitive response to TMV. For the compounds tested using a GST:TOGT1 fusion expressed in E.coli, the relative activities of TOGT1 using various substrates are roughly: scopoletin (100%), esculetin (110%), umbelliferone (40%), benzoate, salicylate, and 3-hydroxybenzoate (less than 10% each), 4-hydroxybenzoate (58%), trans-cinnamate (45%), 4-coumarate (60%), trans-caffeate (60%), ferulate (20%), 2-coumarate (58%), coniferyl alcohol (25%), and trans-5-O-caffeoyl-D-quinate (barely detectable).
   enzyme: enzyme [Lotus japonicus], encoded by LjContig00222g0010297, Lj4g0011175, Lj4g0025345, Lj1g0007161, Lj3g0000963, Lj4g0004361, Lj4g0020319, Lj4g0023686, Lj6g0025855, Lj6g0022690, Lj4g0022296, Lj4g0000540, Lj1g0021979
   enzyme: Glyma.02G105300 [Glycine max], encoded by Glyma.02G105300
   enzyme: salicylate glucosyltransferase (glucoside-forming) [Arabidopsis thaliana], encoded by UGT74F1 (AT2G43840); evidence: PMID 12475971, 15352060, 18385129, 18248508. Note: UGT74F1 is a glucosyltransferase that acts on benzoate and salicylate [PMID 17085977, 11641410]. It also appears to act on anthranilate, quercetin, and 4-aminobenzoate. A closely related enzyme in Arabidopsis, UGT74F2 seems to possess many over-lapping activities, but, it appears to be expressed at a higher level, and does have some biochemical differences. For instance, while UGT74F2 can catalyze the formation of SGE and SAG in vitro, UGT74F1 only appears to promote the formation of SAG. There is in vivo evidence for its participation in salicylic acid modification based on the reduction of SAG observed in a ugt74f1 mutant. To date, the subcellular localization and precise biological function of UGT74F1 remain unknown, but, given its ability to act upon several different substrates, it may be involved in multiple biochemical pathways in planta.
   enzyme: Glyma.02G104800 [Glycine max], encoded by Glyma.02G104800
   enzyme: Glyma.08G125600 [Glycine max], encoded by Glyma.08G125600
   enzyme: Glyma.02G105100 [Glycine max], encoded by Glyma.02G105100
   enzyme: Glyma.17G019400 [Glycine max], encoded by Glyma.17G019400
   enzyme: Glyma.17G019600 [Glycine max], encoded by Glyma.17G019600
   enzyme: Glyma.02G104900 [Glycine max], encoded by Glyma.02G104900
   enzyme: salicylate glucosyltransferase (glucoside-forming) [Arabidopsis thaliana], encoded by UGT74F2 (AT2G43820); evidence: PMID 12475971, 18385129, 18248508. Note: UGT74F2 is a glucosyltransferase that acts on benzoate and salicylate [PMID 17085977, 11641410]. It also appears to act on anthranilate and 4-aminobenzoate. A closely related enzyme in Arabidopsis, UGT74F1 seems to possess many over-lapping activities, but, it appears to be expressed at a lower level, and does have some biochemical differences. For instance, while UGT74F2 can catalyze the formation of SGE and SAG in vitro, UGT74F1 only appears to promote the formation of SAG. Transcript levels for UGT74F2 are increased in seedlings exposed to salicylate and abscisic acid, but decreased in responde to gibberellic acid. To date, the subcellular localization and precise biological function of UGT74F2 remain unknown, but, given its ability to act upon several different substrates, it may be involved in multiple biochemical pathways in planta. There is in vivo evidence for its participation in salicylic acid modification based on the reduction of SGE and SAG observed in a ugt74f2 mutant.
   enzyme: Glyma.17G019500 [Glycine max], encoded by Glyma.17G019500
   enzyme: Glyma.16G033700 [Glycine max], encoded by Glyma.16G033700
   enzyme: Glyma.07G254900 [Glycine max], encoded by Glyma.07G254900
   enzyme: Glyma.02G104700 [Glycine max], encoded by Glyma.02G104700
   enzyme: Glyma.07G254800 [Glycine max], encoded by Glyma.07G254800
   enzyme: Glyma.11G000500 [Glycine max], encoded by Glyma.11G000500

Genes (29): TOGT1, LjContig00222g0010297, Glyma.02G105300, UGT74F1, Lj4g0011175, Lj4g0025345, Lj1g0007161, Lj3g0000963, Glyma.02G104800, Glyma.08G125600, Glyma.02G105100, Lj4g0004361, Lj4g0020319, Glyma.17G019400, Glyma.17G019600, Glyma.02G104900, UGT74F2, Lj4g0023686, Lj6g0025855, Glyma.17G019500, Glyma.16G033700, Lj6g0022690, Lj4g0022296, Glyma.07G254900, Glyma.02G104700, Lj4g0000540, Glyma.07G254800, Lj1g0021979, Glyma.11G000500

Pathway name: salicylate glucosides biosynthesis IV

Identifier: PWY-6762
Pathway class: Salicylate Glycosylation
Expected taxonomic range: Embryophyta
References: PMID 18248508, 20177744, 15871031, 19449088, 12228500

Summary:
General Background Salicylic acid (salicylate; SA) is an aromatic compound commonly found throughout the plant kingdom that is also found in some bacteria. In plants SA affects numerous biological and physiological processes, including plant defense (via the systematic acquired resistance system [PMID 15283665, 12873532]), allelopathy, flowering, and stomatal movement. Given its important signaling role, plants often chemically modify SA by attaching glycosyl, methyl, or other groups to SA to alters its activity, volatility, or other properties. In particular, salicylate 2-O-β-D-glucoside (SAG) is believed to be more water-soluble than SA, thus enabling it enter the vacuole more easily via an ABC transporter or a H+-antiporter [PMID 15032822, 15871031]. This process may serve to prevent plants from being over-exposed to active SA and/or may enable the storage of this important signaling compound [PMID 18248508]. Notably, in some species, enzymes that perform this glucosylation are up-regulated as levels of SA rise. About This Pathway A number of plant species have been shown to catalyze the formation of SAG, such as Nicotiana tabacum (tobacco) [PMID 15871031], Populus (poplar) species and hybrids, [PMID 20177744, 17599371], Brassica napus [PMID 19449088], and Oryza sativa (rice) [PMID 12228500]. SAG may be further modified to produce additional salicylate glucosides that differ between species. For example, 2,5-dihydroxybenzoate 2-O-β-D-glucoside is made by Arabidopsis thaliana col (see salicylate glucosides biosynthesis I) [PMID 18248508].
